Pappa (MGI:MGI:97479)
GO-CAM causal activity model. Organism: Mus musculus.

Annotated activities:
- Pappa has endopeptidase activity [PMID 11985604]